# Mitochondrial Inner/Outer Membrane Fusion (MMF)
Organism: Homo sapiens
Source: TCDB, family

Members (3):
- DNM1L, MFN1, OPA1